IRF5 (Homo sapiens): relations recorded in Comparative Toxicogenomics Database
This database curates links between chemicals and genes. Its gene-to-gene pairs are inferred by rule, often only because both genes are linked to the same chemical, so the cited papers may not show a direct effect.

IRF5 changes the state of IKBKB [PMID 28924041].
IRF5 controls expression of IL6 [PMID 28924041]; TNF [PMID 28924041].
IRF5 has its expression controlled by INS [PMID 28628672]; TGFB1 [PMID 30165855].
IRF5 has its state changed by CXCL10 [PMID 28924041]; IRAK4.
IRF5 is affected by 17beta-estradiol [PMID 30165855]; 3-isobutyl-1-methyl-7H-xanthine [PMID 28628672]; Bardoxolone methyl [PMID 26918785]; CGP 52608 [PMID 28238834]; N(alpha)-methyl-L-tryptophan [PMID 31054353]; alpha phellandrene [PMID 25075043]; amphotericin B [PMID 28534445]; benzo[a]pyrene [PMID 20064835, 27901495, 30157460]; bisphenol A [PMID 28628672]; bisphenol F [PMID 28628672]; cisplatin [PMID 27392435]; copper(II) sulfate [PMID 19549813]; curcumin [PMID 26409325]; dexamethasone [PMID 28628672]; dimethylarsinic acid [PMID 17720352]; ethyl methanesulfonate [PMID 23649840]; hydrogen peroxide [PMID 20044591]; indometacin [PMID 28628672]; lipopolysaccharide [PMID 26918785]; menadione [PMID 20044591]; metformin [PMID 29309887]; methotrexate [PMID 24449571]; methyl methanesulfonate [PMID 23649840]; nickel atom [PMID 25583101]; nickel sulfate [PMID 16780908].
IRF5 is affected by paclitaxel [PMID 29309887]; protein kinase inhibitor [PMID 28003376, 28924041]; resiquimod [PMID 28924041]; sorafenib [PMID 26409325]; valproic acid [PMID 29154799].
IRF5 is in a complex with CXCL10; RORA; TNF.